Barium
Mus musculus, Comparative Toxicogenomics Database, MeSH D001464

Barium results in decreased activity of protein:
- Kcnj2 (PMID 17699636)
- Slc12a7 (PMID 10913127)

Interactions in context:
- ADRA1A protein promotes the reaction [TRPC6 protein results in increased transport of Barium] (PMID 11179201)
- CACNA1D protein affects the transport of Barium (PMID 15357422)
- CACNA2D2 gene mutant form inhibits the reaction [CACNA1D protein results in increased import of Barium] (PMID 27798183)
- CACNA1E protein results in increased transport of Barium (PMID 11102459)
- SNX 482 inhibits the reaction [CACNA1E protein results in increased transport of Barium] (PMID 11102459)
- 3-Pyridinecarboxylic acid, 1,4-dihydro-2,6-dimethyl-5-nitro-4-(2-(trifluoromethyl)phenyl)-, Methyl ester promotes the reaction [CACNA1F protein results in increased transport of Barium] (PMID 14744918)
- CACNA1F protein results in increased transport of Barium (PMID 14744918)
- Diltiazem inhibits the reaction [CACNA1F protein results in increased transport of Barium] (PMID 14744918)
- Isradipine inhibits the reaction [CACNA1F protein results in increased transport of Barium] (PMID 14744918)
- Verapamil inhibits the reaction [CACNA1F protein results in increased transport of Barium] (PMID 14744918)
- Barium inhibits the reaction [KCNJ4 protein results in increased transport of Potassium] (PMID 17091215)
- Barium inhibits the reaction [KCNK1 protein results in increased transport of Potassium] (PMID 16847696)
- Barium inhibits the reaction [KCNK1 protein results in increased transport of Sodium] (PMID 16847696)
- Barium inhibits the reaction [SLC12A4 protein results in increased transport of Potassium] (PMID 11703599)
- Barium promotes the reaction [SLC22A12 protein results in increased uptake of p-Aminohippuric Acid] (PMID 15284287)
- Barium inhibits the reaction [SLC22A3 protein results in increased uptake of Tetraethylammonium] (PMID 10966924)
- SLC8A1 protein affects the transport of Barium (PMID 17560225)
- Barium inhibits the reaction [TNF protein results in increased transport of Potassium] (PMID 10783394)
- 1-oleoyl-2-acetoyl-sn-glycerol affects the reaction [TRPC3 protein results in increased transport of Barium] (PMID 16055711)
- TRPC3 protein results in increased transport of Barium (PMID 16055711)
- 1-oleoyl-2-acetoyl-sn-glycerol affects the reaction [TRPC6 protein affects the transport of Barium] (PMID 16055711)
- TRPC6 protein affects the transport of Barium (PMID 16055711)
- TRPC6 protein results in increased transport of Barium (PMID 11179201)
- [barium chloride results in increased abundance of Barium] inhibits the reaction [Hydrocortisone results in increased expression of TSC22D3 mRNA] (PMID 29957541)

Effects on cell and tissue processes:
- Barium inhibits the reaction [[TNF protein co-treated with Dactinomycin] results in increased positive regulation of apoptotic process], in Hepatocytes, Cell Line (PMID 10783394)
- Barium inhibits the reaction [TNF protein results in increased positive regulation of potassium ion transmembrane transport], in Hepatocytes, Cell Line (PMID 10783394)
